MNXR198112: deoxyribokinase

Reaction: aldehydo-2-deoxy-D-ribose (MNXM1371288) + ATP (MNXM3) = H(+) (MNXM1) + ADP (MNXM40333) + 2-deoxy-D-ribose 5-phosphate (MNXM732594)
Mass and charge balanced.
Compounds:
- aldehydo-2-deoxy-D-ribose (MNXM1371288; chebi:28816), C5H10O4, charge 0, SMILES O=CC[C@H](O)[C@H](O)CO
- ATP (MNXM3; chebi:30616), C10H12N5O13P3, charge -4, SMILES NC1=NC=NC2=C1N=CN2[C@@H]1O[C@H](COP(=O)([O-])OP(=O)([O-])OP(=O)([O-])[O-])[C@@H](O)[C@H]1O
- H(+) (MNXM1; mnx:PROTON), H, charge 1, SMILES [H+]
- ADP (MNXM40333; chebi:456216), C10H12N5O10P2, charge -3, SMILES NC1=NC=NC2=C1N=CN2[C@@H]1O[C@H](COP(=O)([O-])OP(=O)([O-])[O-])[C@@H](O)[C@H]1O
- 2-deoxy-D-ribose 5-phosphate (MNXM732594; chebi:62877), C5H9O7P, charge -2, SMILES O=P([O-])([O-])OC[C@H]1OC(O)C[C@@H]1O
EC numbers: 2.7.1.229 (deoxyribokinase)

The same reaction in each source database:
- MetaCyc RXN-14223: 2-deoxy-D-ribose + ATP => 2-deoxy-D-ribose 5-phosphate + ADP + H+
